glycylproline 4-nitroanilide
organism not stated, Comparative Toxicogenomics Database, MeSH C042892

Interactions in context:
- DPP4 protein results in increased cleavage of glycylproline 4-nitroanilide (PMID 16725115)
- [DPP4 protein results in increased cleavage of glycylproline 4-nitroanilide] which results in increased abundance of 4-nitroaniline (PMID 16725115)
- DPP8 protein results in increased cleavage of glycylproline 4-nitroanilide (PMID 16725115, 17287297, 19188489)
- [DPP8 protein results in increased cleavage of glycylproline 4-nitroanilide] which results in increased abundance of 4-nitroaniline (PMID 16725115)
- DPP9 protein results in increased cleavage of glycylproline 4-nitroanilide (PMID 16725115, 17287297, 19188489)
- [DPP9 protein results in increased cleavage of glycylproline 4-nitroanilide] which results in increased abundance of 4-nitroaniline (PMID 16725115)
- FAP protein results in increased cleavage of glycylproline 4-nitroanilide (PMID 17287297, 19188489)
